One subsystem of iEcolC_1368, a genome-scale metabolic model of Escherichia coli ATCC 8739: 2 reactions and 4 genes.

1. Penicillin transport via outer membrane porin
   Penicillin G [extracellular space] ⇌ Penicillin G [periplasm]
   Genes: EcolC_3340 or EcolC_2667 or EcolC_2279 or EcolC_1435
   MetaNetX MNXR102484

2. 6 aminopenicillanic acid transport via outer membrane porin
   6 Aminopenicillanic acid [extracellular space] ⇌ 6 Aminopenicillanic acid [periplasm]
   Genes: EcolC_3340 or EcolC_2667 or EcolC_2279 or EcolC_1435
   MetaNetX MNXR95094

Genes: EcolC_3340, EcolC_2667, EcolC_2279, EcolC_1435

Subsystem: penicillin breakdown